MNXR119995: L-arginine-specific L-amino acid ligase

Reaction: a proteinogenic amino acid + ATP + L-arginine = L-arginyl-L-alpha-amino acid + ADP + phosphate
Not balanced or not checked.
EC numbers: 6.3.2.48 (L-arginine-specific L-amino acid ligase)

The same reaction in each source database:
- MetaCyc RXN-16295: L-arginine + a proteinogenic amino acid + ATP = a dipeptide with an N-terminal L-arginine + ADP + phosphate + H+
- ModelSEED rxn46505: ATP + L-Arginine + Amino-Acids-20 = ADP + Phosphate + H+ + CPD-17546
